tetrahydrofolate synthase
Rhea reaction RHEA:51912

Enzyme classification: EC 6.3.2.17, tetrahydrofolate synthase
Equation: (6R)-5,10-methylenetetrahydrofolyl-(gamma-L-Glu)(n) + L-glutamate + ATP = (6R)-5,10-methylenetetrahydrofolyl-(gamma-L-Glu)(n+1) + ADP + phosphate + H(+)
Left side:
- (6R)-5,10-methylenetetrahydrofolyl-(gamma-L-Glu)(n): POLYMER:13257; formula C15H15N6O3(C5H6NO3)n, charge (-1)(-1)n; polymer of CHEBI:136572
- L-glutamate [L-glutamate(1−)]: CHEBI:29985; formula C5H8NO4, charge -1; SMILES [NH3+][C@@H](CCC(=O)[O-])C(=O)[O-]
- ATP [ATP(4−)]: CHEBI:30616; formula C10H12N5O13P3, charge -4; SMILES Nc1ncnc2c1ncn2[C@@H]1O[C@H](COP(=O)([O-])OP(=O)([O-])OP(=O)([O-])[O-])[C@@H](O)[C@H]1O
Right side:
- (6R)-5,10-methylenetetrahydrofolyl-(gamma-L-Glu)(n+1): POLYMER:13258; formula C15H15N6O3(C5H6NO3)n+1, charge (-1)(-1)n+1; polymer of CHEBI:136572
- ADP [ADP(3−)]: CHEBI:456216; formula C10H12N5O10P2, charge -3; SMILES Nc1ncnc2c1ncn2[C@@H]1O[C@H](COP(=O)([O-])OP(=O)([O-])[O-])[C@@H](O)[C@H]1O
- phosphate [hydrogenphosphate]: CHEBI:43474; formula HO4P, charge -2; SMILES O=P([O-])([O-])O
- H(+) [hydron]: CHEBI:15378; formula H, charge 1; SMILES [H+]
Status: approved, chemically balanced.
Cross-references: MetaCyc RXN0-2921

Enzymes curated in Swiss-Prot (6 proteins, 6 organisms):
- Escherichia coli (strain K12): folC, Dihydrofolate synthase/folylpolyglutamate synthase (P08192; experimental; PMID:18232714)
- Lacticaseibacillus casei (Lactobacillus casei): fpgS, Folylpolyglutamate synthase (P15925; experimental; PMID:18232714, PMID:6138353)
- Buchnera aphidicola subsp. Acyrthosiphon pisum (strain APS) (Acyrthosiphon pisum symbiotic bacterium): folC, Dihydrofolate synthase/folylpolyglutamate synthase (P57265; by similarity)
- Buchnera aphidicola subsp. Baizongia pistaciae (strain Bp): folC, Dihydrofolate synthase/folylpolyglutamate synthase (Q89AT2; by similarity)
- Buchnera aphidicola subsp. Schizaphis graminum (strain Sg): folC, Dihydrofolate synthase/folylpolyglutamate synthase (Q8K9X3; by similarity)
- Haemophilus influenzae (strain ATCC 51907 / DSM 11121 / KW20 / Rd): folC, Dihydrofolate synthase/folylpolyglutamate synthase (P43775; by similarity)

Literature: PMID:1989505, PMID:6138353, PMID:2985605
